Organism: Homo sapiens
Source: CORUM
Purification: coimmunoprecipitation
Reference: PMID 15161910

Subunits (2):
- NEK11 (NIMA related kinase 11): Serine/threonine-protein kinase Nek11
- NEK2 (NIMA related kinase 2): Serine/threonine-protein kinase Nek2

Complex: NEK2-NEK11 complex
Functions: regulation of cell cycle
